Protoemetine (cpd08620) in ModelSEED biochemistry

formula C19H28NO3, charge 1, mass 317.0; SMILES CC[C@H]1C[NH+]2CCc3cc(OC)c(OC)cc3[C@@H]2C[C@@H]1CC=O; InChIKey BBVFHYCHEWCGBH-ZQIUZPCESA-O

KEGG C11816

Formed in:
- Emetine => Protoemetine (rxn04121)
- Cephaeline => Protoemetine (rxn04122)
- Tubulosine => Protoemetine (rxn04123)
Consumed in:
- Protoemetine => Deacetylisoipecoside (rxn04120)
- Tryptamine + Protoemetine => H2O + Deoxytubulosine (rxn04124)
- H2O + Protoemetine <=> Ankorine (rxn04126)